# LILRA1
Organism: Homo sapiens
Identifier: O75019
Protein name: Leukocyte immunoglobulin-like receptor subfamily A member 1

Regulation collected from pathway and interaction resources:
- BTNL8 (Butyrophilin-like protein 8) acts on LILRA1 [Cellinker, Wojtowicz2020; PMID 32822567]
- CD300LB (CMRF35-like molecule 7) acts on LILRA1 [Cellinker, Wojtowicz2020; PMID 32822567]
- FSTL5 (Follistatin-related protein 5) acts on LILRA1 [Cellinker, Wojtowicz2020; PMID 32822567]
- HLA-A (HLA class I histocompatibility antigen, A alpha chain) acts on LILRA1 [CellTalkDB; PMID 21559424]
- HLA-B (HLA class I histocompatibility antigen, B alpha chain) acts on LILRA1 [CellTalkDB; PMID 19230061]
- HLA-C (HLA class I histocompatibility antigen, C alpha chain) acts on LILRA1 [CellTalkDB, Cellinker; PMID 21270408]
- IL23A (Interleukin-23 subunit alpha) acts on LILRA1 [Cellinker, Wojtowicz2020; PMID 32822567]
- KIR3DL2 (Killer cell immunoglobulin-like receptor 3DL2) acts on LILRA1 [Cellinker; PMID 32589946]
- LILRA1 (Leukocyte immunoglobulin-like receptor subfamily A member 1) acts on LILRA1 [Cellinker; PMID 32589946]
- MOG (Myelin-oligodendrocyte glycoprotein) acts on LILRA1 [Cellinker, Wojtowicz2020; PMID 32822567]
- PILRA (Paired immunoglobulin-like type 2 receptor alpha) acts on LILRA1 [Cellinker, Wojtowicz2020; PMID 32822567]
- TNFRSF12A (Tumor necrosis factor receptor superfamily member 12A) acts on LILRA1 [Cellinker, Wojtowicz2020; PMID 32822567]

Intercellular roles and location: adhesion, cell adhesion, cell surface, extracellular, intracellular, plasma membrane, plasma membrane transmembrane, receptor, transmembrane